# 5-dehydro-4-deoxy-D-glucuronate isomerase
EC 5.3.1.17
Class: Isomerases > Intramolecular oxidoreductases > Interconverting aldoses and ketoses, and related compounds
Systematic name: 5-dehydro-4-deoxy-D-glucuronate aldose-ketose-isomerase
Also called: 4-deoxy-L-threo-5-hexulose uronate isomerase; 4-deoxy-L-threo-5-hexosulose-uronate ketol-isomerase; kduI (gene name)

Reaction:
  5-dehydro-4-deoxy-D-glucuronate = 3-deoxy-D-glycero-2,5-hexodiulosonate

Reactions in KEGG:
  5-Dehydro-4-deoxy-D-glucuronate <=> (4S)-4,6-Dihydroxy-2,5-dioxohexanoate (R04383)

Substrates:
  5-dehydro-4-deoxy-D-glucuronate

Products:
  3-deoxy-D-glycero-2,5-hexodiulosonate

Pathways:
  Pentose and glucuronate interconversions (map00040)
  Metabolic pathways (map01100)

Comment:
  The enzyme is involved in the degradation of polygalacturonate, a later stage in the degradation of pectin by many microorganisms.

Orthologs:
  4-deoxy-L-threo-5-hexosulose-uronate ketol-isomerase (kduI, K01815): E. coli kduI

History:
  EC 5.3.1.17 created 1972, modified 2012

References:
  Preiss J. 4-Deoxy-L-threo-5-hexosulose uronic acid isomerase. Methods Enzymol 9:602-604 (1966)
  Condemine G and Robert-Baudouy J. Analysis of an Erwinia chrysanthemi gene cluster involved in pectin degradation. Mol Microbiol 5:2191-202 (1991) PMID:1766386
  Dunten P et al. Crystallization of 5-keto-4-deoxyuronate isomerase from Escherichia coli. Acta Crystallogr D Biol Crystallogr 54:678-80 (1998) PMID:9761873
  Crowther RL and Georgiadis MM. The crystal structure of 5-keto-4-deoxyuronate isomerase from Escherichia coli. Proteins 61:680-4 (2005) PMID:16152643
